gga-miR-3525
Gallus gallus, miRTarBase

Content: experimentally tested microRNA to target interactions; genes are those of the organism named

Repressed targets with strong evidence (1):
- PDLIM3 (PDZ and LIM domain 3): Luciferase reporter assay, qRT-PCR; PMID 32759823
